Equation: D-ribose 5-phosphate + ATP + H(+) = ADP-D-ribose + diphosphate
Left side:
- D-ribose 5-phosphate [D-ribofuranose 5-phosphate(2−)]: CHEBI:78346; formula C5H9O8P, charge -2; SMILES O=P([O-])([O-])OC[C@H]1OC(O)[C@H](O)[C@@H]1O
- ATP [ATP(4−)]: CHEBI:30616; formula C10H12N5O13P3, charge -4; SMILES Nc1ncnc2c1ncn2[C@@H]1O[C@H](COP(=O)([O-])OP(=O)([O-])OP(=O)([O-])[O-])[C@@H](O)[C@H]1O
- H(+) [hydron]: CHEBI:15378; formula H, charge 1; SMILES [H+]
Right side:
- ADP-D-ribose [ADP-D-ribose(2−)]: CHEBI:57967; formula C15H21N5O14P2, charge -2; SMILES Nc1ncnc2c1ncn2[C@@H]1O[C@H](COP(=O)([O-])OP(=O)([O-])OC[C@H]2OC(O)[C@H](O)[C@@H]2O)[C@@H](O)[C@H]1O
- diphosphate [diphosphate(3−)]: CHEBI:33019; formula HO7P2, charge -3; SMILES O=P([O-])([O-])OP(=O)([O-])O
Reaction SMILES (left to right): O=P([O-])([O-])OC[C@H]1OC(O)[C@H](O)[C@@H]1O.NC1=NC=NC2=C1N=CN2[C@@H]1O[C@H](COP(=O)([O-])OP(=O)([O-])OP(=O)([O-])[O-])[C@@H](O)[C@H]1O.[H+]>>NC1=C2/N=C\N([C@@H]3O[C@H](COP(=O)([O-])OP(=O)([O-])OC[C@H]4OC(O)[C@H](O)[C@@H]4O)[C@@H](O)[C@H]3O)C2=NC=N1.O=P([O-])([O-])OP(=O)([O-])O
Status: approved, chemically balanced.

Enzymes curated in Swiss-Prot (4 proteins, 4 organisms):
- Homo sapiens (Human): NUDT5 (Q9UKK9; physiological direction left-to-right and right-to-left; experimental; PMID:27257257)
- Mus musculus (Mouse): Nudt5 (Q9JKX6; physiological direction left-to-right and right-to-left; by similarity)
- Pongo abelii (Sumatran orangutan) (Pongo pygmaeus abelii): NUDT5 (Q5RCY2; physiological direction left-to-right and right-to-left; by similarity)
- Rattus norvegicus (Rat): Nudt5 (Q6AY63; physiological direction left-to-right and right-to-left; by similarity)

Literature: PMID:27257257

Enzyme classification: EC 2.7.7.96, ADP-D-ribose pyrophosphorylase
Cross-references: MetaCyc RXN-17997; KEGG R11553
Rhea entry RHEA:50248.
